cytosine deaminase (Cytosine deaminase, codA, UniProt P25524)

Organism: Escherichia coli K-12
Cofactors: Fe2+
EC: 3.5.4.1; 3.5.4.-
Copies in the complex: 6

Reactions catalysed
Cytosine + Hydrogen Ion + Water => Ammonium + Uracil

Reactions it takes part in
codA cytosine deaminase => cytosine deaminase

Function
Involved in hydrolase activity, acting on carbon-nitrogen (but not peptide) bonds. Cytosine + H(2)O = uracil + NH(3).